González-Domenech2012_MetabolicNetwork_iCG230 (BioModels MODEL1110130001): Threonine and Lysine Metabolism
Organism: Blattabacterium cuenoti
12 reactions and 11 genes.

1. aspartate kinase (ASPK), EC 2.7.2.4
   L-Aspartate_C4H6NO4 + ATP_C10H12N5O13P3 -> 4-Phospho-L-aspartate + ADP_C10H12N5O10P2  (cytosol)
   Genes: BPLAN_138
   Evidence: PMID 19880743

2. aspartate-semialdehyde dehydrogenase (ASAD), EC 1.2.1.11
   4-Phospho-L-aspartate + H+_H + Nicotinamide adenine dinucleotide phosphate - reduced_C21H26N7O17P3 -> L-Aspartate 4-semialdehyde_C4H7NO3 + Nicotinamide adenine dinucleotide phosphate_C21H25N7O17P3 + Phosphate_HO4P  (cytosol)
   Genes: BPLAN_342
   Evidence: PMID 19880743

3. dihydrodipicolinate synthase (DHDPS), EC 4.2.1.52
   L-Aspartate 4-semialdehyde_C4H7NO3 + Pyruvate_C3H3O3 -> 2,3-Dihydrodipicolinate + H+_H + 2 H2O_H2O  (cytosol)
   Genes: BPLAN_426
   Evidence: PMID 19880743

4. dihydrodipicolinate reductase (NADPH) (DHDPRy), EC 1.3.1.26
   2,3-Dihydrodipicolinate + H+_H + Nicotinamide adenine dinucleotide phosphate - reduced_C21H26N7O17P3 -> Nicotinamide adenine dinucleotide phosphate_C21H25N7O17P3 + 2,3,4,5-Tetrahydrodipicolinate  (cytosol)
   Genes: BPLAN_090
   Evidence: PMID 19880743

5. tetrahydrodipicolinate succinylase (THDPS), EC 2.3.1.117
   H2O_H2O + Succinyl-CoA_C25H35N7O19P3S + 2,3,4,5-Tetrahydrodipicolinate <-> Coenzyme A_C21H32N7O16P3S + N-Succinyl-2-L-amino-6-oxoheptanedioate_C11H12NO8  (cytosol)
   Genes: BPLAN_173
   Evidence: PMID 19880743

6. succinyldiaminopimelate transaminase (SDPTA), EC 2.6.1.17
   2-Oxoglutarate + N-Succinyl-LL-2,6-diaminoheptanedioate_C11H16N2O7 <-> L-Glutamate_C5H8NO4 + N-Succinyl-2-L-amino-6-oxoheptanedioate_C11H12NO8  (cytosol)
   Genes: BPLAN_012
   Evidence: PMID 19880743

7. succinyl-diaminopimelate desuccinylase (SDPDS), EC 3.5.1.18
   H2O_H2O + N-Succinyl-LL-2,6-diaminoheptanedioate_C11H16N2O7 -> LL-2,6-Diaminoheptanedioate_C7H14N2O4 + Succinate_C4H4O4  (cytosol)
   Genes: BPLAN_320
   Evidence: PMID 19880743

8. diaminopimelate epimerase (DAPE), EC 5.1.1.7
   LL-2,6-Diaminoheptanedioate_C7H14N2O4 <-> meso-2,6-Diaminoheptanedioate_C7H14N2O4  (cytosol)
   Genes: BPLAN_245
   Evidence: PMID 19880743

9. diaminopimelate decarboxylase (DAPDC), EC 4.1.1.20
   meso-2,6-Diaminoheptanedioate_C7H14N2O4 + H+_H -> CO2_CO2 + L-Lysine_C6H15N2O2  (cytosol)
   Genes: BPLAN_309
   Evidence: PMID 19880743

10. threonine synthase (THRS), EC 4.2.3.1
   H2O_H2O + O-Phospho-L-homoserine_C4H8NO6P -> Phosphate_HO4P + L-Threonine_C4H9NO3  (cytosol)
   Genes: BPLAN_140
   Evidence: PMID 19880743

11. homoserine dehydrogenase (NADPH) (HSDy), EC 1.1.1.3
   L-Aspartate 4-semialdehyde_C4H7NO3 + H+_H + Nicotinamide adenine dinucleotide phosphate - reduced_C21H26N7O17P3 -> L-Homoserine_C4H9NO3 + Nicotinamide adenine dinucleotide phosphate_C21H25N7O17P3  (cytosol)
   Genes: BPLAN_138
   Evidence: PMID 19880743

12. homoserine kinase (HSK), EC 2.7.1.39
   ATP_C10H12N5O13P3 + L-Homoserine_C4H9NO3 -> ADP_C10H12N5O10P2 + H+_H + O-Phospho-L-homoserine_C4H8NO6P  (cytosol)
   Genes: BPLAN_139
   Evidence: PMID 19880743

Genes: BPLAN_342, BPLAN_138, BPLAN_309, BPLAN_245, BPLAN_090, BPLAN_426, BPLAN_139, BPLAN_320, BPLAN_012, BPLAN_173, BPLAN_140